Caption: Interaction between melatonin, circadian rhythms, and opioids. Melatonin production is controlled by a circadian pathway involving the SCN, paraventricular nucleus (PVN), and intermediolateral nucleus. The SCN transmits signals to the PVN, which then projects to the intermediolateral nucleus in the spinal cord. These projections ultimately affect sympathetic outflow to the pineal gland (NE (norepinephrine) release), where melatonin is produced and released. Light inhibits melatonin synthesis, while darkness promotes it. Melatonin can interact with opioids in ways that can be beneficial. It can increase opioid analgesia and reduce tolerance and dependence as well as withdrawal symptoms associated with opioid use
Paper: Disrupted circadian rhythms and opioid‐mediated adverse effects: Bidirectional relationship and putative mechanisms. Nasrin Mehranfard, et al. J Neuroendocrinol. 2025 Jul 06;37(9). PMC12404912, F4
Pathway figure: Interaction between melatonin, circadian rhythms, and opioids
